Organism: Homo sapiens
Source: Almen2009, classes

Members (21):
1. MCOLN1, MCOLN2, MCOLN3, PKD2, PKD2L1, PKD2L2, TRPA1, TRPC1, TRPC4, TRPC5, TRPC6, TRPC7, TRPM3, TRPM5, TRPM7, TRPM8, TRPV2, TRPV3, TRPV4, TRPV5, TRPV6

Category: Channels;TRP_channels;Voltage_gated_ion_channels